MAP3K8: pathway-derived functional interactions
Reactome functional interaction network. Organism: Homo sapiens.

- MAP3K8 acts on [activation, catalysis] MAP2K1, MAP2K4, MAP3K14.
- MAP3K8 acts on [activation] MAP2K7, NFATC2.
- MAP3K8 acts on [catalysis, shared input] RPS27A, UBA52, UBB, UBC.
- MAP3K8 is acted on by [activation] GCK, MAP4K4.
- MAP3K8 is acted on by [catalysis, same complex, shared input] AKT1.
- MAP3K8 is acted on by [catalysis] CHUK, IKBKB, IKBKG.
- MAP3K8 is acted on by [expression control, same complex, shared input] NFKB1.
- MAP3K8 is functionally linked, without direction, to [same complex, shared input] BTRC, CUL1, FBXW11, SKP1, TNIP2.